Candidate Homo sapiens genes, from OCR of the figure and alias matching: MYC, FOS, JUN, TFE3
Candidate Mus musculus genes, from OCR of the figure and alias matching: ras, Myc, Fos, Jun, Tfe3

Caption: Schematic overview of the MAPK pathway, its inhibitors, and the subsequent autophagy as a resistance mechanism.
Paper: Clinical Translation of Combined MAPK and Autophagy Inhibition in RAS Mutant Cancer. Jennifer J. Lee, et al. Int J Mol Sci. 2021 Nov;22(22):12402. PMC8623813, F1
Pathway figure: Clinical Translation of Combined MAPK and Autophagy Inhibition in RAS Mutant Cancer
